Disease: neurofibromatosis type 1
Species: Homo sapiens
Database: PhosphoSitePlus disease-associated sites

Proteins with increased modification (1):
- STAT3 (signal transducer and activator of transcription 3): Y705-p increased (malignant peripheral nerve sheath tumors (MPNSTs)); PMID 23318430
